Pathway figure: Molecular biology and therapeutic potential of Nrf2 in leukemia
Paper: The molecular biology and therapeutic potential of Nrf2 in leukemia. Atefeh Khodakarami, et al. Cancer Cell Int. 2022;22:241. PMC9336077, F2
Automatic matches of the figure's words to Homo sapiens gene names (unchecked): KEAP1, CUL3, RBX1, ROR1, BACH1, GSK3B, SKP1
Automatic matches of the figure's words to Mus musculus gene names (unchecked): Keap1, Cul3, Rbx1, 106821731, ap, Apk, Ror1, Bach1, Gsk3b, Skp1

Caption: Nrf2 signaling pathway in the malignant cells. In normal conditions, three E3 ubiquitin ligases suppress Nrf2 by forming an inhibitory complex (Keap1-CUL3-RBX1, β-TrCP-SKP1-CUL1-RBX1, and HRD1). However, in leukemic cells or under oxidative stress, Nrf2 is released from this negative regulator and activates the transcription of target genes after forming heterodimers with sMAF. Moreover, Nurse-like cells produce Baff in the malignant cell microenvironment that induces ROR1 and Baff receptor expression on the malignant cells, leading to an inflammatory cytokine (NF-κB, IL6, TNF) increase inside the leukemic cells and recruitment of P65p, which binds to Keap1, and releases Nrf2 from the Keap1-CUL3-RBX1 inhibitory complex
